# ACTR3 (actin related protein 3)

Organism: Homo sapiens
Source: PhosphoSitePlus regulatory sites

Modified sites with a known effect (1):
- S418 phosphorylation: NPVFGVMs_______ | process: cell motility, induced; cytoskeletal reorganization | PMID 37057894

Protein type: Cytoskeletal; Motility/polarity/chemotaxis
UniProt: P61158
